Organism: Pseudomonas aeruginosa PAO1
Location: Periplasmic
Specific function: binding

Protein: Heme-transport protein, PhuT Heme-transport protein, PhuT (phuT, PA4708); also called phuT